MNXR200242: reaction in the MetaNetX namespace

Reaction: S-adenosyl-L-homocysteine (MNXM1102167) + 2-O-methylflaviolin (MNXM1559993) = S-adenosyl-L-methionine (MNXM1363767) + flaviolin (MNXM1372540)
Mass and charge balanced.
Compounds:
- S-adenosyl-L-homocysteine (MNXM1102167; chebi:57856), C14H20N6O5S, charge 0, SMILES NC1=NC=NC2=C1N=CN2[C@@H]1O[C@H](CSCC[C@H]([NH3+])C(=O)[O-])[C@@H](O)[C@H]1O
- 2-O-methylflaviolin (MNXM1559993; metacycM:CPD-26295), C11H8O5, charge 0, SMILES COC1=CC(=O)C2=C(C=C(O)C=C2O)C1=O
- S-adenosyl-L-methionine (MNXM1363767; chebi:59789), C15H23N6O5S, charge 1, SMILES C[S+](CC[C@H]([NH3+])C(=O)[O-])C[C@H]1O[C@@H](N2C=NC3=C2N=CN=C3N)[C@H](O)[C@@H]1O
- flaviolin (MNXM1372540; chebi:58696), C10H5O5, charge -1, SMILES O=C1C=C([O-])C(=O)C2=C1C(O)=CC(O)=C2
EC numbers: 2.1.1

The same reaction in each source database:
- MetaCyc RXN-23736: S-adenosyl-L-methionine + flaviolin => 2-O-methylflaviolin + S-adenosyl-L-homocysteine
